The Mesoporous Silica Nanopore (SilNP) Family (TC 1.D.73)
=========================================================

Transporter Classification Database family. Class 1: Channels/Pores; subclass 1.D: Non-Ribosomally Synthesized Channels.

An MCM-41-type mesoporous silica nanoparticle (MSN) material with a large average pore diameter (5.4 nm) has been synthesized and characterized (Slowing et al. 2007). The in vitro uptake and release profiles of cytochrome c by the MSN were investigated. The enzymatic activity of the released protein was quantitatively analyzed and compared with that of the native cytochrome c in physiological buffer solutions. It was found that the enzymes released from the MSNs are still functional and highly active in catalyzing the oxidation of 2,2'-azino-bis(3-ethylbenzthiazoline-6-sulfonate) (ABTS) by hydrogen peroxide. In contrast to the fact that cytochrome c is a cell-membrane-impermeable protein, the cytochrome c-encapsulated MSNs could be internalized by live human cervical cancer cells (HeLa), and the protein could be released into the cytoplasm. Slowing et al. 2007 envision that these MSNs with large pores could serve as a transmembrane delivery vehicle for controlled release of membrane-impermeable proteins in live cells, which could lead to biotechnological applications including therapeutics and metabolic manipulation of cells. Furthermore, BBB-impermeable mesoporous silica nanoparticle codelivery system markedly enhanced the transport efficiency to the brain in vivo by BN1-functionalized. These findings indicate that designed aqueous molecules not only are capable of traversing the BBB but also serve as a viable strategy for central-nervous-system-targeted drug delivery (Zhang et al. 2024).

Scanning electrochemical microscopy (SECM) has been used to study the dynamics of molecular transport across the ultrathin silica nanoporous membrane consisting of sub-3 nm-in-diameter perpendicular channels. Yao et al. 2018 focused on the quantitative assessment of permselectivity and permeability of this membrane, and the effect of radial electrical double layer (EDL) on them. By SECM imaging, it was phenomenologically observed that the membrane, with a negatively charged surface, exhibited permselectivity to anionic molecules, for instance hexacyanoruthenate(II) (Ru(CN)6(4-)). Permselective transport of Ru(CN)6(4-) was more favored at a high concentrations of KCl. The high permeability (up to 35 mum/sec) was ascribed to the straight channel structure and ultrahigh channel density of 4 x 1012/cm2. Moreover, the permeability was varied from 35 mum/sec to 2.5 mum/sec when decreasing the concentration of KCl from 1.0 M to 0.01 M, corroborating the electrostatic origin of membrane permselectivity. On the other hand, the simulated concentration profiles at both sides of the membrane suggested that molecular transport across the membrane was mainly driven by the large transmembrane concentration gradient. These results help to quantitatively understand the molecular transport selectivity and dynamics across nanoporous membranes, and to allow rational design of artificial molecular sieving membranes (Yao et al. 2018).

A drug release model based on mesocellular foam silica (MCF) for Biopharmaceutics Classification System (BCS) II drugs has been described (Liu et al. 2019). A three-level two-factorial design was carried out for the exploration of the influence of the pore size of MCF (X1) and drug-loading degree (X2) for drug release behavior. Cumulative release in 1 h (Y1), cumulative release in 24 h (Y2), and rate constant k (Y3) were selected as dependent response variables. A series of MCFs (7MCF, 12MCF, and 17MCF) with arithmetic increased pore diameters was synthesized as drug carriers. The morphologies and structures of MCFs and pore size distributions were detected by scanning EM, transmission EM, and nitrogen adsorption analysis. With celecoxib as a model drug, nine drug-loaded samples were prepared and further characterized by differential scanning calorimetry and X-ray diffraction analyses (Liu et al. 2019).